Mycbpap (MGI:MGI:2388726)
Organism: Mus musculus
Type: Gene Ontology causal activity model

Annotated activities:
- Mycbpap has no recorded biological process [no data found: GO_REF:0000015]
Other statements:
- Mycbpap (located in cytoplasm) [sequence orthology: GO_REF:0000008]